A KEGG ortholog group

Name of this ortholog: membrane-anchored lipid-binding protein
KEGG ortholog K27899
Symbol: LAM1_3

Genes in model organisms:
- Saccharomyces cerevisiae (budding yeast): LAM1, SIP3
